GPC3 mutation
KEGG variant 2719v1, Homo sapiens
Type: Loss of function
Gene: GPC3  glypican-3 isoform 2 precursor

[Variations]
  mutations; OmimVar: 300037

[Networks]
  IgSF CAM signaling (nt06546)

[Diseases]
  Simpson-Golabi-Behmel syndrome (H01215)

[References]
  Veugelers M et al. Mutational analysis of the GPC3/GPC4 glypican gene cluster on Xq26 in patients with Simpson-Golabi-Behmel syndrome: identification of loss-of-function mutations  in the GPC3 gene. Hum Mol Genet 9:1321-8 (2000) doi:10.1093/hmg/9.9.1321
